MNXR171881: reaction in the MetaNetX namespace

Reaction: O2 + 4 monapinone A = 2 dinapinone A + 2 H2O
Mass and charge balanced.

The same reaction in each source database:
- Rhea 62812: 4 monapinone A + O2 = 2 dinapinone A + 2 H2O
